Solute carrier family 52, riboflavin transporter, member 3 (gene SLC52A3, UniProt Q9NQ40, HMDBP11948, locus 20p13); also called Riboflavin transporter 2, hRFT2

Organism: Homo sapiens
Specific function: Riboflavin transporter. Riboflavin transport is Na(+)-independent but moderately pH-sensitive. Activity is strongly inhibited by riboflavin analogs, such as lumiflavin, flavin mononucleotide (FMN) and flavin adenine dinucleotide (FAD), and to a lesser extent by amiloride.

Pathways
Vitamin digestion and absorption (map04977)

Gene Ontology
Biological process: cellular response to heat; sensory perception of sound
Cellular component: integral to plasma membrane
Molecular function: riboflavin transporter activity